Charged-ASN-tRNAs (cpd26690) in ModelSEED biochemistry

formula C32H40N13O23P3R, charge -3; SMILES *OP(=O)([O-])OC[C@H]1O[C@@H](n2ccc(N)nc2=O)[C@H](O)[C@@H]1OP(=O)([O-])OC[C@H]1O[C@@H](n2ccc(N)nc2=O)[C@H](O)[C@@H]1OP(=O)([O-])OC[C@H]1O[C@@H](n2cnc3c(N)ncnc32)[C@H](OC(=O)[C@@H](N)CC(N)=O)[C@@H]1O

Synonyms: an L-asparaginyl-[tRNAAsn]

MetaCyc Charged-ASN-tRNAs

Formed in:
- H2O + ATP + L-Glutamine + L-aspartyl-tRNAAsn <=> ADP + Phosphate + L-Glutamate + 2 H+ + Charged-ASN-tRNAs (rxn19013, EC 6.3.5.-, 6.3.5.6)
- ATP + L-Asparagine + ASN-tRNAs <=> PPi + AMP + 2 H+ + Charged-ASN-tRNAs (rxn19209, EC 6.1.1.22)
- NH3 + a 4-phosphooxy-L-aspartyl-[tRNAAsn] <=> Phosphate + H+ + Charged-ASN-tRNAs (rxn59972)
Consumed in:
- H2O + H+ + Charged-ASN-tRNAs <=> L-Asparagine + ASN-tRNAs (rxn22923, EC 3.1.1.29)